Protein: PIK3R6 (phosphoinositide-3-kinase regulatory subunit 6)
Species: Homo sapiens
Database: PhosphoSitePlus regulatory sites
UniProt: Q5UE93

Modified sites with a known effect (1):
- T607 phosphorylation: SHRPREVtVSLRATG | domain PI3K_1B_p101 | function: molecular association, regulation; intracellular localization; enzymatic activity, inhibited; protein conformation | process: carcinogenesis, inhibited; cell motility, inhibited | protein binding: PIK3CG (induced) | PMID 25753393
